Neuropathy target esterase, inhibited leads to Lysolecithin, increased
Key event relationship 3351, AOP-Wiki
Upstream event: Neuropathy target esterase, inhibited
Downstream event: Lysolecithin, increased

Taxa (evidence): Homo sapiens, Mus musculus
Sex: Unspecific

Part of:
- Inhibition of neuropathy target esterase leading to delayed neuropathy via lysolecithin cell membrane integration (AOP 543)
- Inhibition of neuropathy target esterase leading to delayed neuropathy via increased inflammation (AOP 544)

Description:
While it was known that NTE could catalyze hydrolysis reactions it was unknown what the endogenous substrate was in animals and people. Recombinant human NTE expression in Escherichia coli of the functional domain NEST, which includes the catalytic domain of the enzyme, led to the initial discovery that NTE is capable of hydrolyzing several naturally occurring membrane-associated lipids. From this research came the hypothesis that NTE could be a lysophospholipase (Atkins & Glynn, 2000; van Tienhoven, Atkins, Li, & Glynn, 2002).

Evidence collection:
Literature reviews were conducted by searching through databases including PubMed and Google Scholar. Search terms included “organophosphates”, “OPIDN”, “OPIDP”, and “delayed neuropathy” used in combination with a variety of phrases such as “enzyme inhibition”, “demyelination”, “demyelinating lesions”, “weakness”, and “endogenous substrate.” After establishment of the general outline for the AOP, search terms broadened to commonly include the words “neuropathy target esterase”, “irreversible aging”, “lysolecithin”, “lysophosphatidylcholine”, “inflammation”, “chemokines”, “surfactant”, “membrane disruption”, “oligodendrocyte susceptibility”, and “oligodendrocyte death.” Exclusion criteria included publications that focused on nervous tissue damage that did not involve changes to oligodendrocytes or myelin considering that this pathway focused on a single mechanism of a larger overall AOP network, and the goal was to specifically focus on progression of demyelination causing delayed neuropathy. Additional resources were also identified in the references of publications explored during database searches and were used to further develop KEs.

Weight of evidence:
Confirmation that lysolecithin is an endogenous substrate for NTE resulted from in vivo and in vitro studies using mice and mouse brain homogenates, respectively, in a modified version of the original NTE inhibition assay which replaced the traditional artificial phenyl valerate substrate that had been used up until that point with LPC as the substrate. Similar rates of inhibition were measured with both the traditional and altered NTE assays following organophosphate exposure, indicating that NTE is capable of efficiently hydrolyzing LPC and led to the conclusion that not only is LPC a preferential substrate for NTE, but proposed that inhibition of the enzyme would cause LPC accumulation with detrimental effects to the nervous system (Quistad, Barlow, Winrow, Sparks, & Casida, 2003). These results were confirmed to be relevant to human NTE enzymes in a study investigating a new full-length recombinant human NTE transfected into the Nuero-2a mouse neuroblast and COS-7 primate kidney fibroblast-like cell lines which showed that human NTE efficiently hydrolyzes LPC as a biologically significant endogenous substrate (Vose, et al., 2008).

Biological plausibility:
Nevertheless, there is general support for the feasibility of this KER in regards to the biological plausibility of the relationship, based on widespread evidence that if the function of an enzyme is inhibited, its endogenous substrate will accumulate because there is reduced action upon it to be broken down (Park & Kitteringham, 1990). The above outlined studies further support that LPC substrate accumulation in nervous tissue may occur following NTE inhibition.

Uncertainties and inconsistencies:
Despite these indications that NTE inhibition increases LPC concentrations in a variety of in vitro and in vivo studies, some reports of orally administered TOCP in hens and mice indicated that while NTE inhibition was clearly observed, the levels of LPC were not significantly altered. This data was contradictory to what was hypothesized in these studies, and it was noted that this may have been due to feedback mechanisms in vivo that either reduced LPC synthesis or activated alternate degradation pathways in response to the loss of NTE activity to maintain the LPC balance (Hou, Long, Wang, Wang, & Wu, 2008; Hou, Long, & Wu, 2009).

References:
Atkins, J., & Glynn, P. (2000). Membrane Association of and Critical Residues in the Catalytic Domain of Human Neuropathy Target Esterase. Journal of Biological Chemistry, 275(32), 24477-24483.
Hou, W.-Y., Long, D.-X., & Wu, Y.-J. (2009). The Homeostasis of Phosphatidylcholine and Lysophosphatidylcholine in Nervous Tissues of Mice was not Disrupted after Administration of Tri-o-cresyl Phosphate. Toxicological Sciences, 109(2), 276–285.
Hou, W.-Y., Long, D.-X., Wang, H.-P., Wang, Q., & Wu, Y.-J. (2008). The homeostasis of phosphatidylcholine and lysophosphatidylcholine was not disrupted during tri-o-cresyl phosphate-induced delayed neurotoxicity in hens. Toxicology, 252(1-3), 56-63.
Park, B. K., & Kitteringham, N. R. (1990). Assessment of enzyme induction and enzyme inhibition in humans: toxicological implications. Xenobiotica, 20(11), 1171-1185.
Quistad, G. B., Barlow, C., Winrow, C. J., Sparks, S. E., & Casida, J. E. (2003). Evidence that mouse brain neuropathy target esterase is a lysophospholipase. Proceedings of the National Academy of Sciences, 100(13), 7983-7987.
van Tienhoven, M., Atkins, J., Li, Y., & Glynn, P. (2002). Human Neuropathy Target Esterase Catalyzes Hydrolysis of Membrane Lipids. Journal of Biological Chemistry, 277(23), 20942-20948.
Vose, S. C., Fujioka, K., Gulevich, A. G., Lin, A. Y., Holland, N. T., & Casida, J. E. (2008). Cellular function of neuropathy target esterase in lysophosphatidylcholine action. Toxicology and Applied Pharmacology, 232(3), 376-383.